Cytochrome c assembly in Bacillus cereus (strain ATCC 10987 / NRS 248)

Class: Protein modification

Member: Thiol-disulfide oxidoreductase ResA, gene resA (BCE_1598), UniProt Q73B22
  Location: Cell membrane; Single-pass type II membrane protein
  Function: Thiol-disulfide oxidoreductase which is required in disulfide reduction during c-type cytochrome synthesis. May accept reducing equivalents from CcdA, leading to breakage of disulfide bonds in apocytochrome c; following this reduction heme can be covalently attached.
  Evidence for the pathway: by sequence model
